N-epsilon-acetyllysine
Rattus norvegicus, Comparative Toxicogenomics Database, MeSH C016949

Effects on cell and tissue processes:
- [Saccharin affects metabolic process] which results in decreased abundance of N-epsilon-acetyllysine, in Feces (PMID 35588986)
